Participants:
- (S)-dihydroorotate: CHEBI:30864; formula C5H5N2O4, charge -1; SMILES O=C1C[C@@H](C(=O)[O-])NC(=O)N1
- a menaquinone: POLYMER:9537; formula C11H8O2(C5H8)n, charge (0)(0)n; polymer of CHEBI:16374
- orotate: CHEBI:30839; formula C5H3N2O4, charge -1; SMILES O=C([O-])c1cc(=O)[nH]c(=O)[nH]1
- a menaquinol: POLYMER:9539; formula C11H10O2(C5H8)n, charge (0)(0)n; polymer of CHEBI:18151
Status: approved, chemically balanced.

Literature: PMID:211391, PMID:199252

These participants make up RHEA:29195: (S)-dihydroorotate + a menaquinone = orotate + a menaquinol
Gene Ontology function: GO:0106430 dihydroorotate dehydrogenase (quinone) activity
Specific form of: (S)-dihydroorotate + a quinone = orotate + a quinol (RHEA:30187)
General form of 1 reaction(s):
- (S)-dihydroorotate + menaquinone-8 = menaquinol-8 + orotate (RHEA:29199)
